Text mining of the figure suggests these Homo sapiens genes: LRP1, LDLR, APOE, ABCG1

Caption: a | Amyloid-β (Aβ) production and clearance pathways. Aβ is produced primarily in neurons through proteolytic cleavage of amyloid precursor protein (grey arrow). Aβ is then removed from the brain by multiple Aβ clearance pathways (green boxes), including cellular uptake and subsequent degradation, enzymatic degradation, clearance through the blood–brain barrier (BBB), and clearance via interstitial fluid (ISF) bulk flow and, potentially, the glymphatic pathway. LDL receptor-related protein 1 (LRP1), LDL receptor (LDLR) and heparan sulfate proteoglycan (HSPG) are major APOE receptors that mediate cellular uptake of Aβ. Apolipoprotein E (APOE) is produced and lipidated primarily by astrocytes (brown arrow). A sub-pool of APOE lipoprotein particles interacts with soluble Aβ released into the brain interstitial fluid by neurons. b | Insufficient Aβ clearance from the brain leads to Aβ accumulation. This accumulation initiates Aβ oligomerization and accelerates subsequent aggregation and fibrillogenesis, leading to deposition of insoluble Aβ in the brain parenchyma (amyloid plaques) and in the vascular wall (cerebral amyloid angiopathy). APOE promotes the formation of Aβ fibrils by accelerating the initial seeding or nucleation of Aβ peptides. APOE can influence Aβ clearance and aggregation, either directly or indirectly, in an isoform-dependent manner. The relative abilities of APOE3 and APOE4 to promote each pathway are indicated alongside the arrows. ABCA1, ATP-binding cassette sub-family A member 1; ABCG1, ATP-binding cassette sub-family G member 1; CSF, cerebrospinal fluid.
Paper: Apolipoprotein E and Alzheimer disease: pathobiology and targeting strategies. Yu Yamazaki, et al. Nat Rev Neurol. ;15(9):501-518. PMC7055192, F3
Pathway figure: Apolipoprotein E and Alzheimer disease: pathobiology and targeting strategies
